MNXR168344: reaction in the MetaNetX namespace

Reaction: H(+) (MNXM1) + ADP (MNXM40333) + 1,2-didecanoyl-sn-glycero-3-phosphate (MNXM66274) = ATP (MNXM3) + 1,2-didecanoyl-sn-glycerol (MNXM734031)
Mass and charge balanced.
Compounds:
- H(+) (MNXM1; mnx:PROTON), H, charge 1, SMILES [H+]
- ADP (MNXM40333; chebi:456216), C10H12N5O10P2, charge -3, SMILES NC1=NC=NC2=C1N=CN2[C@@H]1O[C@H](COP(=O)([O-])OP(=O)([O-])[O-])[C@@H](O)[C@H]1O
- 1,2-didecanoyl-sn-glycero-3-phosphate (MNXM66274; chebi:78227), C23H43O8P, charge -2, SMILES CCCCCCCCCC(=O)OC[C@H](COP(=O)([O-])[O-])OC(=O)CCCCCCCCC
- ATP (MNXM3; chebi:30616), C10H12N5O13P3, charge -4, SMILES NC1=NC=NC2=C1N=CN2[C@@H]1O[C@H](COP(=O)([O-])OP(=O)([O-])OP(=O)([O-])[O-])[C@@H](O)[C@H]1O
- 1,2-didecanoyl-sn-glycerol (MNXM734031; chebi:18155), C23H44O5, charge 0, SMILES CCCCCCCCCC(=O)OC[C@H](CO)OC(=O)CCCCCCCCC

The same reaction in each source database:
- Rhea 43428: 1,2-didecanoyl-sn-glycerol + ATP = 1,2-didecanoyl-sn-glycero-3-phosphate + ADP + H(+)
